OR5J2 (olfactory receptor, family 5, subfamily J, member 2)
Signalling relations curated in SPIKE. Organism: Homo sapiens.

- Member of: Olfactory receptors-F5 (family)